Organism: Homo sapiens
Source: DisGeNet, disease

Members (2):
- ACTB, ACTG1

Category: Iris Coloboma with Ptosis, Hypertelorism, and Mental Retardation